EC 2.5.1.70: naringenin 8-dimethylallyltransferase

Other names: N8DT
Class: Transferases (EC 2.-.-.-) > Transferring alkyl or aryl groups, other than methyl groups (EC 2.5.-.-) > Transferring alkyl or aryl groups, other than methyl groups (EC 2.5.1.-)
Reaction catalysed:
- (2S)-naringenin + dimethylallyl diphosphate = sophoraflavanone B + diphosphate
Rhea reactions: (2S)-naringenin + dimethylallyl diphosphate = sophoraflavanone B + diphosphate (RHEA:15433)
Comments:
- In addition to naringenin, the enzyme can prenylate several other flavanones at the C-8 position, but more slowly.
- Along with EC 1.14.14.142 and EC 2.5.1.71, this enzyme forms part of the sophoraflavanone-G biosynthesis pathway.
Cofactors recorded on its proteins: Mg(2+) (2), Mn(2+) (2)

Swiss-Prot proteins (2 in 1 organisms):
- Sophora flavescens (Shrubby sophora) (Radiusia flavescens): N8DT-1 (B1B3P3), N8DT-2 (B1B5P4)
